One subsystem of Curated model of A. baumannii AYE (BioModels MODEL2406250007), a genome-scale metabolic model of Acinetobacter baumannii AYE: 11 reactions and 7 genes.

- D-Erythrose 4-phosphate + H2O + Nicotinamide adenine dinucleotide <=> 4-Phospho-D-erythronate + 2 H+ + Nicotinamide adenine dinucleotide - reduced in the cytosol. Erythrose 4-phosphate dehydrogenase (EC 1.2.1.72), encoded by ABAYE_RS13000.
- 4-Phospho-D-erythronate + Nicotinamide adenine dinucleotide <=> H+ + Nicotinamide adenine dinucleotide - reduced + 2-Oxo-3-hydroxy-4-phosphobutanoate in the cytosol. Erythronate 4-phosphate (4per) dehydrogenase (EC 1.1.1.290), encoded by ABAYE_RS04795.
- L-Glutamate + 2-Oxo-3-hydroxy-4-phosphobutanoate <=> 2-Oxoglutarate + O-Phospho-4-hydroxy-L-threonine in the cytosol. O-Phospho-4-hydroxy-L-threonine:2-oxoglutarate aminotransferase (EC 2.6.1.52), encoded by ABAYE_RS04905.
- H2O + O-Phospho-4-hydroxy-L-threonine => 4-Hydroxy-L-threonine + Phosphate in the cytosol. 4-Hydroxy-L-threonine synthase (EC 4.2.3.1, 4.2.3.-), encoded by ABAYE_RS17570.
- H+ + Nicotinamide adenine dinucleotide + O-Phospho-4-hydroxy-L-threonine => 3-Amino-2-oxopropyl phosphate + CO2 + Nicotinamide adenine dinucleotide - reduced in the cytosol. HT44D, encoded by ABAYE_RS02990.
- 3-Amino-2-oxopropyl phosphate + 1-deoxy-D-xylulose 5-phosphate + Nicotinamide adenine dinucleotide => CO2 + 2 H2O + H+ + Nicotinamide adenine dinucleotide - reduced + Pyridoxine 5'-phosphate + Phosphate in the cytosol. P5PSDP, encoded by ABAYE_RS05235.
- O2 + Pyridoxine 5'-phosphate => Hydrogen peroxide + Pyridoxal 5'-phosphate in the cytosol. Pyridoxine 5'-phosphate oxidase (EC 1.4.3.5), encoded by ABAYE_RS01365.
- H2O + Pyridoxal 5'-phosphate => Phosphate + Pyridoxal in the cytosol. Pyridoxal 5-phosphate phosphatase (EC 3.1.3.74), no gene assigned.
- O2 + Pyridoxine <=> Hydrogen peroxide + Pyridoxal in the cytosol. Pyridoxine oxidase (EC 1.1.3.12, 1.4.3.5), encoded by ABAYE_RS01365.
- 2 H2O + Ammonium + 0.5 O2 + Pyridoxal <=> 2 Hydrogen peroxide + Pyridoxamine in the cytosol. Pyridoxal oxidase (EC 1.4.3.5), encoded by ABAYE_RS01365.
- H2O + O2 + Pyridoxamine 5'-phosphate => Hydrogen peroxide + Ammonium + Pyridoxal 5'-phosphate in the cytosol. Pyridoxamine 5'-phosphate oxidase (EC 1.4.3.5), encoded by ABAYE_RS01365.

Subsystem: Vitamin B6 metabolism